UMP biosynthesis via salvage pathway in Thermoanaerobacter pseudethanolicus (strain ATCC 33223 / 39E) (Clostridium thermohydrosulfuricum)

Class: Pyrimidine metabolism

Sub-pathway: UMP from uracil
Step 1 of 1: Uracil phosphoribosyltransferase, gene upp (Teth39_2104), UniProt B0K7G1, EC 2.4.2.9
  UMP + diphosphate = 5-phospho-alpha-D-ribose 1-diphosphate + uracil [RHEA:13017]
  Cofactors: Mg(2+)
  Regulation: Allosterically activated by GTP.
  Evidence for the pathway: by sequence model
